# Transferred to 3.4.23.36
EC 3.4.99.35
Class: Hydrolases > Acting on peptide bonds (peptidases) > Endopeptidases of unknown catalytic mechanism (sub-subclass is currently empty)

Comment:
  Transferred entry: premurein-leader peptidase. Now EC 3.4.23.36, signal peptidase II

History:
  EC 3.4.99.35 created 1984, deleted 1995
